Regulon: PurR regulon
Organism: Streptococcus equi subsp. zooepidemicus MGCS10565
Source: RegPrecise 3
Regulator type: Transcription factor
Regulation mode: repressor
Size: 12 genes in 5 operons
Method: comparative genomics reconstruction; positions are relative to the first gene's start codon
Biological process: Purine metabolism
Effector: 5-phosphoribosyl 1-pyrophosphate
Regulator family: PurR
Regulator locus tag: Sez_0264
Regulog: PurR - Streptococcaceae

Regulated operons:
Operon purC-purL-purF-purM-purN-purH
  Sites: AAAAACGAACATT at -110 (score 5.2); AAAGGCGAACAAA at -16 (score 4.3)
  purC (Sez_0023): Phosphoribosylaminoimidazole-succinocarboxamide synthase (EC 6.3.2.6)
  purL (Sez_0024): Phosphoribosylformylglycinamidine synthase, synthetase subunit (EC 6.3.5.3) / Phosphoribosylformylglycinamidine synthase, glutamine amidotransferase subunit (EC 6.3.5.3)
  purF (Sez_0025): Amidophosphoribosyltransferase (EC 2.4.2.14)
  purM (Sez_0026): Phosphoribosylformylglycinamidine cyclo-ligase (EC 6.3.3.1)
  purN (Sez_0027): Phosphoribosylglycinamide formyltransferase (EC 2.1.2.2)
  purH (Sez_0028): IMP cyclohydrolase (EC 3.5.4.10) / Phosphoribosylaminoimidazolecarboxamide formyltransferase (EC 2.1.2.3)
Operon guaC
  Site: AAAAACGAACGTT at -209 (score 5)
  guaC (Sez_1036): GMP reductase (EC 1.7.1.7)
Operon fhs
  Site: AAAAGCGAACGTT at -94 (score 4.9)
  fhs (Sez_0945): Formate--tetrahydrofolate ligase (EC 6.3.4.3)
Operon purD-purE-purK
  Site: ATAAACGAACAAT at -14 (score 5)
  purD (Sez_0030): Phosphoribosylamine--glycine ligase (EC 6.3.4.13)
  purE (Sez_0031): Phosphoribosylaminoimidazole carboxylase catalytic subunit (EC 4.1.1.21)
  purK (Sez_0032): Phosphoribosylaminoimidazole carboxylase ATPase subunit (EC 4.1.1.21)
Operon purR
  Site: AAAAACGAACATT at -109 (score 5.2)
  purR (Sez_0264): Purine metabolism transcriptional regulator PurR, PurR family
